EC 3.5.1.88: peptide deformylase (BRENDA) (part 10 of 12)
Reaction: formyl-L-methionyl peptide + H2O = formate + methionyl peptide

Khan, F.A.; Patil, R.H.; Shinde, D.B.; Sangshetti, J.N. Design and synthesis of 4-((5-benzylidene-2,4-dioxothiazolidin-3-yl)methyl)biphenyl-2-carbonitrile analogs as bacterial peptide deformylase inhibitors (2016), Chem. Biol. Drug Des., 88, 938-944 .
Organisms: Escherichia coli
Protein: def (P0A6K3)
Inhibitors (-): 4'-([(5Z)-2,4-dioxo-5-[(3,4,5-trimethoxyphenyl)methylidene]-1,3-thiazolidin-3-yl]methyl)[1,1'-biphenyl]-2-carbonitrile; 4'-([(5Z)-5-[(2,4-dimethoxyphenyl)methylidene]-2,4-dioxo-1,3-thiazolidin-3-yl]methyl)[1,1'-biphenyl]-2-carbonitrile; 4'-([(5Z)-5-[(2,5-dimethoxyphenyl)methylidene]-2,4-dioxo-1,3-thiazolidin-3-yl]methyl)[1,1'-biphenyl]-2-carbonitrile; 4'-([(5Z)-5-[(2,6-dichlorophenyl)methylidene]-2,4-dioxo-1,3-thiazolidin-3-yl]methyl)[1,1'-biphenyl]-2-carbonitrile; 4'-([(5Z)-5-[(2-chlorophenyl)methylidene]-2,4-dioxo-1,3-thiazolidin-3-yl]methyl)[1,1'-biphenyl]-2-carbonitrile; 4'-([(5Z)-5-[(3,4-dimethoxyphenyl)methylidene]-2,4-dioxo-1,3-thiazolidin-3-yl]methyl)[1,1'-biphenyl]-2-carbonitrile; 4'-([(5Z)-5-[(4-chlorophenyl)methylidene]-2,4-dioxo-1,3-thiazolidin-3-yl]methyl)[1,1'-biphenyl]-2-carbonitrile; 4'-([(5Z)-5-[(4-fluorophenyl)methylidene]-2,4-dioxo-1,3-thiazolidin-3-yl]methyl)[1,1'-biphenyl]-2-carbonitrile; 4'-([(5Z)-5-[(4-methoxyphenyl)methylidene]-2,4-dioxo-1,3-thiazolidin-3-yl]methyl)[1,1'-biphenyl]-2-carbonitrile; 4'-[(2-ethyl-6,8-dimethyl-3,5-dihydroimidazo[1,2-b]pyridazin-3-yl)methyl][1,1'-biphenyl]-2-carboxylic acid; 4'-[[(5Z)-5-benzylidene-2,4-dioxo-1,3-thiazolidin-3-yl]methyl][1,1'-biphenyl]-2-carbonitrile; 6-chloro-2-propyl-1-[[2'-(1H-tetrazol-5-yl)[1,1'-biphenyl]-4-yl]methyl]-1H-benzimidazole; design and synthesis of 4-((5-benzylidene-2,4-dioxothiazolidin-3-yl)methyl)biphenyl-2-carbonitrile analogues as bacterial peptide deformylase inhibitors, structure-activity relationship analysis, docking study, detailed overview. Antibacterial activity compared to standard ampicillin, MIC values for Escherichia coli and Bacillus subtilis
Names used: Escherichia coli

Liang, L.; Zhou, Q.; Hao, Z.; Wang, F.; Zhu, Y.; Lin, Q.; Gao, J. The discovery of antibacterial natural compound based on peptide deformylase (2018), Comb. Chem. High Throughput Screen., 21, 292-297 .
Organisms: Staphylococcus aureus
Protein: def (P68826)
Metals and ions: metalloprotease
Inhibitors (-): cryptochlorogenic acid (with high score in enzyme docking analysis); dihydromyricetin (with high score in enzyme docking analysis); gentiopicroside (with high score in enzyme docking analysis); PDF-based virtual screening of compounds from Traditional Chinese Medicine (TCM) and discovery of antibacterial natural compounds via inhibition of peptide deformylase, MIC values, overview; protosappanin B (with high score in enzyme docking analysis)
Function: physiological function (peptide deformylase (PDF) catalyzes the removal of a formyl group from newly synthesized proteins)
Application: drug development (peptide deformylase (PDF), a metalloprotease, is an important antibacterial drug target)
Names used: Staphylococcus aureus

Sangshetti, J.; Khan, F.; Shinde, D. Peptide deformylase a new target in antibacterial, antimalarial and anticancer drug discovery (2015), Curr. Med. Chem., 22, 214-236 .
Organisms: Bacillus subtilis, Bacillus subtilis 168, Escherichia coli, Haemophilus influenzae, Haemophilus influenzae ATCC 51907, Haemophilus influenzae DSM 11121, Haemophilus influenzae KW20, Haemophilus influenzae RD, Helicobacter pylori, Helicobacter pylori 26695, Helicobacter pylori ATCC 700392, Homo sapiens, Mycobacterium tuberculosis, Mycobacterium tuberculosis ATCC 25618, Mycobacterium tuberculosis H37Rv, Plasmodium falciparum, Plasmodium falciparum isolate 3D7, Staphylococcus aureus
Protein: defA (P94462) (type II PDF) [Bacillus subtilis, Bacillus subtilis 168]; def (P0A6K3) (type I PDF) [Escherichia coli]; def (P44786) [Haemophilus influenzae, Haemophilus influenzae ATCC 51907, Haemophilus influenzae DSM 11121, Haemophilus influenzae KW20, Haemophilus influenzae RD]; def (P56419) (type I PDF) [Helicobacter pylori, Helicobacter pylori 26695, Helicobacter pylori ATCC 700392]; PDF (Q9HBH1) (type I PDF) [Homo sapiens]; def (P9WIJ3) (type I PDF) [Mycobacterium tuberculosis, Mycobacterium tuberculosis ATCC 25618, Mycobacterium tuberculosis H37Rv]; Q8I372 (type I PDF) [Plasmodium falciparum, Plasmodium falciparum isolate 3D7]; def (P68826) (type II PDF) [Staphylococcus aureus]
Metals and ions: Co2+ (activates and stabilizes) [Escherichia coli, Mycobacterium tuberculosis, Staphylococcus aureus, Bacillus subtilis, Helicobacter pylori, Haemophilus influenzae]; Co2+ (required, enzyme binding structure analysis) [Homo sapiens]; Fe2+ (bacterial PDF utilizes a Fe2+ ion as the catalytic metal ion. The Fe2+ ion in PDF is very unstable, and is rapidly and irreversibly oxidized to the Fe3+ ion through contact with atmospheric oxygen, resulting in an inactive enzyme. Addition of other divalent cations in vitro, such as Ni2+ or Co2+, result in better enzyme stability with very little loss of enzyme activity) [Escherichia coli, Mycobacterium tuberculosis, Staphylococcus aureus, Bacillus subtilis, Helicobacter pylori, Haemophilus influenzae]; Fe2+ (the metal ion is positioned at the bottom of the pocket to enable the enzyme to carry out its catalytic function. The metal ion is tetrahedrally coordinated by three amino acid residues (Cys155, His196, and His200, respectively) and a water molecule) [Plasmodium falciparum]; the metal ion in the active site of PDF is tetrahedrally ligated and bound to the two histidines from the HEPhiDH motif, as well to a cysteine and a water molecule [Escherichia coli, Homo sapiens, Mycobacterium tuberculosis, Staphylococcus aureus, Bacillus subtilis, Helicobacter pylori, Haemophilus influenzae]; Ni2+ (activates and stabilizes) [Escherichia coli, Mycobacterium tuberculosis, Staphylococcus aureus, Bacillus subtilis, Helicobacter pylori, Haemophilus influenzae]
Inhibitors (-): (2R)-2-(2-cyclopentylethyl)-N4-hydroxy-N1-[(2S)-1-[(2R)-2-hydroxypyrrolidin-1-yl]-3-methyl-1-oxobutan-2-yl]butanediamide [Plasmodium falciparum]; (2R)-N-[(2S)-1-(dimethylamino)-3,3-dimethyl-1-oxobutan-2-yl]-2-[[formyl(hydroxy)amino]methyl]hexanamide (an actinonin derivative) [Escherichia coli]; (2R)-N-[6-carbamimidamido-1-(naphthalen-2-yl)-2-oxohexan-3-yl]-2-(sulfanylmethyl)hexanamide [Escherichia coli]; (2R)-N4-hydroxy-N1-[(2S)-3-methyl-1-oxo-1-(piperidin-1-yl)butan-2-yl]-2-pentylbutanediamide [Homo sapiens]; (2S)-1-[(2R)-2-[[formyl(hydroxy)amino]methyl]hexanoyl]-N-[5-(trifluoromethyl)-4H-pyrazol-3-yl]-2,5-dihydro-1H-pyrrole-2-carboxamide (active against Staphylococcus aureus and Escherichia coli strains) [Escherichia coli, Staphylococcus aureus]; (2S)-N1-(2-cyclopentylethyl)-N2-(4,5-dimethyl-1,3-thiazol-2-yl)-N1-[2-(hydroxyamino)-2-oxoethyl]pyrrolidine-1,2-dicarboxamide [Escherichia coli]; (2Z)-2-(3-butyl-1,3-benzothiazol-2(3H)-ylidene)-N-hydroxyacetamide [Escherichia coli]; (2Z)-2-(3-butyl-1,3-benzothiazol-2(3H)-ylidene)-N-hydroxyacetamide (active against Staphylococcus aureus strains) [Staphylococcus aureus]; (4S)-N-[3-chloro-2-(morpholin-4-yl)phenyl]-3-[(2R)-2-[[formyl(hydroxy)amino]methyl]hexanoyl]-1,3-oxazolidine-4-carboxamide (active against Staphylococcus aureus and Streptomyces strains) [Staphylococcus aureus]; 1-[(2R)-2-(cyclopentylmethyl)-3-[formyl(hydroxy)amino]propanoyl]-4-methylidene-N-(5-methyl-1,3-thiazol-2-yl)-L-prolinamide (active against Staphylococcus aureus strains) [Staphylococcus aureus]; 1-[(2R)-2-[(2S)-1-(hydroxyamino)-1-oxopropan-2-yl]hexanoyl]-N-propyl-L-prolinamide [Escherichia coli]; 1-[(2R)-2-[(2S)-1-(hydroxyamino)-1-oxopropan-2-yl]hexanoyl]-N-propyl-L-prolinamide (active against Staphylococcus aureus strains) [Staphylococcus aureus]; 2,3-dichloro-N-[2-[formyl(hydroxy)amino]ethyl]benzamide (active against Haemophilus influenzae strains) [Haemophilus influenzae]; 2-(1-benzyl-5-bromo-1H-indol-3-yl)-N-hydroxyacetamide (broadly active versus Escherichia coli and Bacillus subtilis strains) [Bacillus subtilis, Escherichia coli]; 2-(2,2-dioxo-1,4-dihydro-2lambda6,1,3-benzothiadiazin-3(2H)-yl)-N-hydroxyacetamide [Escherichia coli, Staphylococcus aureus]; 2-(4-formyl-3,5-diiodophenyl)-N-hydroxyacetamide [Escherichia coli]; 2-(5-bromo-1H-indol-3-yl)-N-hydroxyacetamide (broadly active versus Escherichia coli and Bacillus subtilis strains) [Bacillus subtilis, Escherichia coli]; 2-(5-bromo-1H-indol-3-yl)-N-hydroxyacetamide [Homo sapiens]; 2-hydroxy-4-phenoxybutanal (active against Haemophilus influenzae strains) [Haemophilus influenzae]; 2-phenylethyl (2E)-3-(3,4-dihydroxyphenyl)prop-2-enoate (CAPE, does not chelate HpPDF and does not disrupt the metal-dependent catalysis) [Helicobacter pylori]; 2-[(3S,6R)-3-tert-butyl-2,5-dioxo-1,4-diazacyclopentadecan-6-yl]-N-hydroxyacetamide (potently active versus Bacillus subtilis strains) [Bacillus subtilis]; 2-[(3S,6R)-3-tert-butyl-2,5-dioxo-1,4-diazacyclopentadecan-6-yl]-N-hydroxyacetamide [Escherichia coli]; 2-[[formyl(hydroxy)amino]methyl]-N-[(5-methoxy-1H-benzimidazol-2-yl)methyl]hexanamide (potently active versus Escherichia coli strains and the Ni-PDF enzyme) [Escherichia coli]; 2-[[formyl(hydroxy)amino]methyl]-N-[(5-methoxy-1H-benzimidazol-2-yl)methyl]hexanamide (potently active versus Staphylococcus aureus strains and the Ni-PDF enzyme) [Staphylococcus aureus]; 3-methoxy-7-methyl-1,3-dihydro-2-benzofuran-4,5,6-triol (has antibacterial activity on Staphylococcus aureus strains) [Staphylococcus aureus]; 4'-(2-ethyl-6,8-dimethylimidazo[1,2-b]pyridazin-3-yl)[1,1'-biphenyl]-2-carboxylic acid [Escherichia coli]; 4-methyl-1,3-dihydro-2-benzofuran-1,5,6,7-tetrol (has antibacterial activity on Staphylococcus aureus strains) [Staphylococcus aureus]; 5,5'-disulfanediyldi(1,3,4-thiadiazol-2-amine) (dimerization of two 2-amino-5-mercapto-1,3,4-thiadiazole molecules via the dithiol linkage forming bis-AMT) [Escherichia coli]; 5-([[(1-benzothiophen-2-yl)methyl]sulfanyl]methyl)-N-hydroxy-1,2-oxazole-3-carboxamide (poor antibacterial activity) [Escherichia coli]
Inhibitors (-): 5-amino-1,3,4-thiadiazole-2-thiol (a slow-binding inhibitor of Escherichia coli Ni-PDF inhibitor upon aging) [Escherichia coli]; 5-chloro-2-propyl-3-[2'-(1H-tetrazol-5-yl)[1,1'-biphenyl]-4-yl]-3H-imidazo[4,5-b]pyridine [Escherichia coli]; 5-[[(4-chlorophenyl)sulfanyl]methyl]-N-hydroxy-1,2-oxazole-3-carboxamide (poor antibacterial activity) [Staphylococcus aureus]; 6,7-dibromo-3-(3,4-dimethoxy-5-methylbenzoyl)-1-benzofuran-4(5H)-one [Homo sapiens]; 6,7-dichloro-3-(3,4-dimethoxybenzoyl)-1-benzofuran-4,5-dione [Homo sapiens]; actinonin [Bacillus subtilis, Escherichia coli, Haemophilus influenzae, Helicobacter pylori, Homo sapiens, Mycobacterium tuberculosis, Plasmodium falciparum, Staphylococcus aureus]; BB-83698 [Bacillus subtilis, Escherichia coli, Haemophilus influenzae, Helicobacter pylori, Mycobacterium tuberculosis, Staphylococcus aureus]; calpeptin [Bacillus subtilis, Escherichia coli]; ethyl 1-(N-[(2R)-2-[2-(hydroxyamino)-2-oxoethyl]heptanoyl]-L-valyl)piperidine-3-carboxylate [Homo sapiens]; fumimycin [Bacillus subtilis]; fumimycin (isolated from the fermentation broth of Aspergillus fumisynnematus strain F746) [Staphylococcus aureus]; GSK-1322322 [Bacillus subtilis, Escherichia coli, Haemophilus influenzae, Helicobacter pylori, Mycobacterium tuberculosis, Staphylococcus aureus]; hematoxylin [Homo sapiens]; LBM-415 [Bacillus subtilis, Escherichia coli, Haemophilus influenzae, Helicobacter pylori, Mycobacterium tuberculosis, Staphylococcus aureus]; macrolactin N [Bacillus subtilis]; macrolactin N (isolated from Bacillus subtilis culture medium, has antibacterial activity on Staphylococcus aureus and Escherichia coli strains) [Escherichia coli, Staphylococcus aureus]; different classes of PDF inhibitors, structures, and molecular modeling studies, overview [Bacillus subtilis, Haemophilus influenzae, Helicobacter pylori, Homo sapiens, Mycobacterium tuberculosis, Plasmodium falciparum, Staphylococcus aureus]; different classes of PDF inhibitors, structures, and molecular modeling studies, overview. Poor inhibition by 23 and 24 [Escherichia coli]; N-(3-chloro-2,4-dimethylphenyl)-1-[(2S)-2-[(1S)-2-(hydroxyamino)-1-(hydroxysulfanyl)-2-oxoethyl]hexanoyl]-L-prolinamide [Plasmodium falciparum]; N-(4-nitrophenyl)-N2-[2-(sulfanylmethyl)hexanoyl]lysinamide [Plasmodium falciparum]; N-(cyclobutylcarbamoyl)-1-[(2R)-2-(cyclopentylmethyl)-3-[formyl(hydroxy)amino]propanoyl]-L-prolinamide (active against Staphylococcus aureus, Haemophilus influenzae, and Streptomyces pneumoniae strains) [Staphylococcus aureus]; N-hydroxy-2-(2-oxo-1,4-dihydroquinazolin-3(2H)-yl)acetamide [Escherichia coli, Staphylococcus aureus]; N-hydroxy-2-(3-oxo-3,4-dihydro-2H-1,3lambda4,2,4-benzodithiadiazin-2-yl)acetamide [Escherichia coli]; N-hydroxy-N2-[(1-hydroxycyclopentyl)(phenyl)acetyl]valinamide [Plasmodium falciparum]; N-[(2R)-2-(cyclopentylmethyl)-3-[2-(furan-2-carbonyl)-1,2-diazinan-1-yl]-3-oxopropyl]-N-hydroxyformamide [Escherichia coli]; N-[(2S)-2-[(2R)-2-(1,3-benzoxazol-2-yl)pyrrolidine-1-carbonyl]hexyl]-N-hydroxyformamide (active against Mycobacterium tuberculosis strains) [Mycobacterium tuberculosis]; N-[(2S)-2-[(2R)-2-(1H-benzimidazol-2-yl)pyrrolidine-1-carbonyl]hexyl]-N-hydroxyformamide (active against Mycobacterium tuberculosis strains) [Mycobacterium tuberculosis]; N-[(3,5-difluorophenyl)carbamoyl]-3-methyl-L-valyl-N2-cyclopentyl-N-hydroxyglycinamide (cytotoxic IC50 values for compound PMT497 are 0.0209 mM against MDA-MB-231 and 0.0212 mM against MDA-MB-468 cell lines) [Homo sapiens]; N-[(4-formyl-3,5-diiodophenyl)methyl]-N-hydroxyformamide [Escherichia coli]; N-[3-fluoro-4-(1H-pyrrol-1-yl)phenyl]-1-[(2R)-2-[[formyl(hydroxy)amino]methyl]hexanoyl]-L-prolinamide (active against Staphylococcus aureus and Streptomyces pneumoniae strains) [Staphylococcus aureus]; N-[4'-(2-cyclopropyl-5,7-dimethylpyrazolo[1,5-a]pyrimidin-3-yl)[1,1'-biphenyl]-2-sulfonyl]benzamide [Escherichia coli]; N-[[(3S,6R)-3-tert-butyl-2,5-dioxo-1,4-diazacyclopentadecan-6-yl]methyl]-N-hydroxyacetamide [Escherichia coli]
Inhibitors (-): N2-(2-[[formyl(hydroxy)amino]methyl]hexanoyl)-N-phenyl-L-lysinamide [Plasmodium falciparum]; N2-(benzenesulfinyl)-N2-butyl-N-hydroxyglycinamide [Escherichia coli]; N2-(benzenesulfonyl)-N2-butyl-N-hydroxyglycinamide [Escherichia coli]; N2-[(2R)-2-[[hydroxy(oxo)-lambda5-phosphanyl]oxy]hexanoyl]-N-(4-nitrophenyl)-D-leucinamide [Escherichia coli]; N2-[(benzyloxy)carbonyl]-N-[(2S)-1-oxohexan-2-yl]-L-leucinamide [Bacillus subtilis]; puppurogallin [Homo sapiens]; theaflavin [Homo sapiens]; [4-(4-hydroxyphenoxy)-3,5-diiodophenyl]acetic acid [Escherichia coli]
Ki: 0.000069 mM for ethyl 1-(N-[(2R)-2-[2-(hydroxyamino)-2-oxoethyl]heptanoyl]-L-valyl)piperidine-3-carboxylate (pH and temperature not specified in the publication) [Homo sapiens]; 0.000115 mM for (2R)-N4-hydroxy-N1-[(2S)-3-methyl-1-oxo-1-(piperidin-1-yl)butan-2-yl]-2-pentylbutanediamide (pH and temperature not specified in the publication) [Homo sapiens]; 0.0027 mM for hematoxylin (pH and temperature not specified in the publication) [Homo sapiens]; 0.0052 mM for 6,7-dibromo-3-(3,4-dimethoxy-5-methylbenzoyl)-1-benzofuran-4(5H)-one (pH and temperature not specified in the publication) [Homo sapiens]; 0.0061 mM for theaflavin (pH and temperature not specified in the publication) [Homo sapiens]; 0.0061 mM for 6,7-dichloro-3-(3,4-dimethoxybenzoyl)-1-benzofuran-4,5-dione (pH and temperature not specified in the publication) [Homo sapiens]; 0.0088 mM for puppurogallin (pH and temperature not specified in the publication) [Homo sapiens]; 0.36 mM for 2-(5-bromo-1H-indol-3-yl)-N-hydroxyacetamide (pH and temperature not specified in the publication) [Homo sapiens]
IC50: 0.000005 mM for N-hydroxy-2-(2-oxo-1,4-dihydroquinazolin-3(2H)-yl)acetamide (pH and temperature not specified in the publication) [Staphylococcus aureus]; 0.000005 mM for N-hydroxy-2-(3-oxo-3,4-dihydro-2H-1,3lambda4,2,4-benzodithiadiazin-2-yl)acetamide (pH and temperature not specified in the publication) [Escherichia coli]; 0.000005 mM for N-[(2R)-2-(cyclopentylmethyl)-3-[2-(furan-2-carbonyl)-1,2-diazinan-1-yl]-3-oxopropyl]-N-hydroxyformamide (pH and temperature not specified in the publication, versus Ni-PDF enzyme) [Escherichia coli]; 0.000007 mM for (2R)-N-[(2S)-1-(dimethylamino)-3,3-dimethyl-1-oxobutan-2-yl]-2-[[formyl(hydroxy)amino]methyl]hexanamide (pH and temperature not specified in the publication, versus Ni-PDF enzyme) [Escherichia coli]; 0.000008 mM for 2-(1-benzyl-5-bromo-1H-indol-3-yl)-N-hydroxyacetamide (pH and temperature not specified in the publication) [Escherichia coli]; 0.00001 mM for N-[(2S)-2-[(2R)-2-(1H-benzimidazol-2-yl)pyrrolidine-1-carbonyl]hexyl]-N-hydroxyformamide (pH and temperature not specified in the publication, versus Ni-PDF enzyme) [Mycobacterium tuberculosis]; 0.000013 mM for N-[(2S)-2-[(2R)-2-(1,3-benzoxazol-2-yl)pyrrolidine-1-carbonyl]hexyl]-N-hydroxyformamide (pH and temperature not specified in the publication, versus Ni-PDF enzyme) [Mycobacterium tuberculosis]; 0.00002 mM for 1-[(2R)-2-[(2S)-1-(hydroxyamino)-1-oxopropan-2-yl]hexanoyl]-N-propyl-L-prolinamide (pH and temperature not specified in the publication, versus Ni-PDF enzyme) [Escherichia coli]; 0.00012 mM for 2-(2,2-dioxo-1,4-dihydro-2lambda6,1,3-benzothiadiazin-3(2H)-yl)-N-hydroxyacetamide (pH and temperature not specified in the publication) [Escherichia coli]; 0.00013 mM for 2-(5-bromo-1H-indol-3-yl)-N-hydroxyacetamide (pH and temperature not specified in the publication) [Escherichia coli]; 0.00013 mM for N2-(2-[[formyl(hydroxy)amino]methyl]hexanoyl)-N-phenyl-L-lysinamide (pH and temperature not specified in the publication) [Plasmodium falciparum]; 0.00031 mM for N-hydroxy-2-(2-oxo-1,4-dihydroquinazolin-3(2H)-yl)acetamide (pH and temperature not specified in the publication) [Escherichia coli]; 0.0008 mM for 5-[[(4-chlorophenyl)sulfanyl]methyl]-N-hydroxy-1,2-oxazole-3-carboxamide (pH and temperature not specified in the publication) [Staphylococcus aureus]; 0.00104 mM for (2Z)-2-(3-butyl-1,3-benzothiazol-2(3H)-ylidene)-N-hydroxyacetamide (pH and temperature not specified in the publication, versus Ni-PDF enzyme) [Escherichia coli]; 0.0025 mM for 3-methoxy-7-methyl-1,3-dihydro-2-benzofuran-4,5,6-triol (pH and temperature not specified in the publication) [Staphylococcus aureus]; 0.0034 mM for 5-([[(1-benzothiophen-2-yl)methyl]sulfanyl]methyl)-N-hydroxy-1,2-oxazole-3-carboxamide (pH and temperature not specified in the publication) [Escherichia coli]; 0.0036 mM for 4-methyl-1,3-dihydro-2-benzofuran-1,5,6,7-tetrol (pH and temperature not specified in the publication) [Staphylococcus aureus]; 0.0037 mM for 5,5'-disulfanediyldi(1,3,4-thiadiazol-2-amine) (pH and temperature not specified in the publication, versus Ni-PDF enzyme) [Escherichia coli]; 0.0039 mM for 4'-(2-ethyl-6,8-dimethylimidazo[1,2-b]pyridazin-3-yl)[1,1'-biphenyl]-2-carboxylic acid (pH and temperature not specified in the publication) [Escherichia coli]; 0.00402 mM for 2-phenylethyl (2E)-3-(3,4-dihydroxyphenyl)prop-2-enoate (pH and temperature not specified in the publication) [Helicobacter pylori]; 0.0041 mM for fumimycin (pH and temperature not specified in the publication) [Staphylococcus aureus]; 0.0075 mM for macrolactin N (pH and temperature not specified in the publication) [Staphylococcus aureus]; 0.01 mM for 5-chloro-2-propyl-3-[2'-(1H-tetrazol-5-yl)[1,1'-biphenyl]-4-yl]-3H-imidazo[4,5-b]pyridine (pH and temperature not specified in the publication) [Escherichia coli]; 0.015 mM for N2-[(benzyloxy)carbonyl]-N-[(2S)-1-oxohexan-2-yl]-L-leucinamide (pH and temperature not specified in the publication, versus Co-PDF enzyme) [Bacillus subtilis]; 0.0228 mM for N-[4'-(2-cyclopropyl-5,7-dimethylpyrazolo[1,5-a]pyrimidin-3-yl)[1,1'-biphenyl]-2-sulfonyl]benzamide (pH and temperature not specified in the publication) [Escherichia coli]
IC50: 0.026 mM for calpeptin (pH and temperature not specified in the publication, versus Fe-PDF enzyme) [Escherichia coli]; 0.0556 mM for calpeptin (pH and temperature not specified in the publication, versus Fe-PDF enzyme) [Bacillus subtilis]; 0.076 mM for N2-[(2R)-2-[[hydroxy(oxo)-lambda5-phosphanyl]oxy]hexanoyl]-N-(4-nitrophenyl)-D-leucinamide (pH and temperature not specified in the publication, versus Fe-PDF enzyme) [Escherichia coli]; 0.129 mM for 5-amino-1,3,4-thiadiazole-2-thiol (pH and temperature not specified in the publication, versus Ni-PDF enzyme) [Escherichia coli]
Function: evolution (PDFs of all Gram-negative bacteria, some Gram-positive bacteria, and all eukaryotes fall systematically into type I class. The type II PDFs are found in Gram-positive bacteria (with low C+G content) and mycoplasma) [Homo sapiens, Mycobacterium tuberculosis, Plasmodium falciparum, Bacillus subtilis, Helicobacter pylori, Haemophilus influenzae]; evolution (PDFs of all Gram-negative bacteria, some Gram-positive bacteria, and all eukaryotes fall systematically into type I class. The type II PDFs are found in Gram-positive bacteria (with low C+G content) and mycoplasma. The def genes from Escherichia coli and Pseudomonas aeruginosa encode type I PDFs, and those from Staphylococcus aureus and Bacillus stearothermophilus encode type II PDFs) [Escherichia coli, Staphylococcus aureus]; malfunction (a decrease in human cell growth results from PDF inhibitors actinonin and its analogues) [Homo sapiens]; metabolism (the PDF catalyzed deformylase reaction is part of the methionine molecular cycle, overview) [Escherichia coli, Homo sapiens, Mycobacterium tuberculosis, Staphylococcus aureus, Plasmodium falciparum, Bacillus subtilis, Helicobacter pylori, Haemophilus influenzae]; proposed molecular catalytic mechanism of PDF, overview. The active site of PDF proteins contains three substrate binding pockets along with the metal binding site. These pockets are referred to as S1', S2', and S3' pockets and corresponding positions on substrate or inhibitors are referred to as P1', P2', and P3' [Escherichia coli, Homo sapiens, Mycobacterium tuberculosis, Staphylococcus aureus, Plasmodium falciparum, Bacillus subtilis, Helicobacter pylori, Haemophilus influenzae]; physiological function (peptide deformylase (PDF) is a metalloenzyme and responsible for catalyzing the removal of the N-formyl group from N-terminal methionine following translation. Removal of the formyl group from polypeptide by PDF is a necessary activity for prokaryotic cell viability. This activity is not believed to be important in eukaryotic cells until recently, because nuclear encoded proteins are not N-formylated. But in eukaryotes, mitochondrial protein synthesis may also involve the formylation and deformylation process) [Escherichia coli, Mycobacterium tuberculosis, Staphylococcus aureus, Bacillus subtilis, Helicobacter pylori, Haemophilus influenzae]; physiological function (peptide deformylase (PDF) is a metalloenzyme and responsible for catalyzing the removal of the N-formyl group from N-terminal methionine following translation. Removal of the formyl group from polypeptide by PDF is a necessary activity for prokaryotic cell viability. This activity is not believed to be important in eukaryotic cells until recently, because nuclear encoded proteins are not N-formylated. But in eukaryotes, mitochondrial protein synthesis may also involve the formylation and deformylation process. In Plasmodium falciparum, formylation and deformylation process occurs in the apicoplast of the malaria parasite and plays important role in protein synthesis) [Plasmodium falciparum]; physiological function (peptide deformylase (PDF) is a metalloenzyme and responsible for catalyzing the removal of the N-formyl group from N-terminal methionine following translation. Removal of the formyl group from polypeptide by PDF is a necessary activity for prokaryotic cell viability. This activity is not believed to be important in eukaryotic cells until recently, because nuclear encoded proteins are not N-formylated. But in eukaryotes, mitochondrial protein synthesis may also involve the formylation and deformylation process. The mitochondrial localization of HsPDF, and N-formylation of human mitochondrial translation products for translation initiation point at the 13 proteins encoded by the mitochondrial genome as putative substrates of HsPDF) [Homo sapiens]
Localisation: apicoplast (nuclear encoded gene of the apicoplast-localized PfPDF) [Plasmodium falciparum]; mitochondrion [Homo sapiens]
Subunits: comparison of PDF structures from Escherichia coli (PDB ID 1BS7), Staphylococcus aureus (PDB ID 2AI9), Plasmodium falciparum (PBD ID 1BS8), and Homo sapiens (PBD ID 3G5K), overview [Escherichia coli, Staphylococcus aureus]; comparison of PDF structures from Escherichia coli (PDB ID 1BS7), Staphylococcus aureus (PDB ID 2AI9), Plasmodium falciparum (PBD ID 1BS8), and Homo sapiens (PBD ID 3G5K), overview. Detailed analysis of the three-dimensional structure of human PDF with bound Co2+ [Homo sapiens]; comparison of PDF structures from Escherichia coli (PDB ID 1BS7), Staphylococcus aureus (PDB ID 2AI9), Plasmodium falciparum (PBD ID 1BS8), and Homo sapiens (PBD ID 3G5K), overview. The subunit structure of PfPDF consists of a mixed alpha/betatopology, with three anti-parallel beta-sheets, three major alpha-helices, and one small helix near the N-terminus [Plasmodium falciparum]
Crystal structure: PBD ID 3G5K [Homo sapiens]; PDB ID 1BS8 [Plasmodium falciparum]; PDB ID 2AI9 [Staphylococcus aureus]; PDB IDs 1DFF and 1BS7 [Escherichia coli]
Cloning: cloning of the nuclear encoded gene of the apicoplast-localized PfPDF, functional recombinant expression in Escherichia coli [Plasmodium falciparum]
Application: drug development (the enzyme HsPDF is a cancer therapeutic target) [Homo sapiens]; drug development (the enzyme is a drug target for antibacterial agents. Classification of PDF inhibitors, overview) [Escherichia coli, Mycobacterium tuberculosis, Staphylococcus aureus, Bacillus subtilis, Helicobacter pylori, Haemophilus influenzae]; drug development (the enzyme is a drug target in malaria treatment) [Plasmodium falciparum]
Names used: Def1 [Staphylococcus aureus, Bacillus subtilis]; HpPDF [Helicobacter pylori]; HsPDF [Homo sapiens]; Escherichia coli []; Homo sapiens []; Mycobacterium tuberculosis []; Staphylococcus aureus []; Plasmodium falciparum []; Bacillus subtilis []; Helicobacter pylori []; Haemophilus influenzae []; PfPDF [Plasmodium falciparum]; type I PDF [Escherichia coli, Homo sapiens, Mycobacterium tuberculosis, Plasmodium falciparum, Helicobacter pylori, Haemophilus influenzae]; type II PDF [Staphylococcus aureus, Bacillus subtilis]

Gao, J.; Liang, L.; Zhu, Y.; Qiu, S.; Wang, T.; Zhang, L. Ligand and structure-based approaches for the identification of peptide deformylase inhibitors as antibacterial drugs (2016), Int. J. Mol. Sci., 17, E1141 .
Organisms: Escherichia coli
Protein: def (P0A6K3)
Metals and ions: a metalloprotease
Inhibitors (-): actinonin; ligand and structure-based approaches for identification of peptide deformylase inhibitors as antibacterial drugs, development of pharmacophore models, molecular docking using the crystal structure of Escherichia coli PDF (PDB ID 1G2A), in silico pharmacokinetic and toxicity prediction studies, overview. Computer-aided drug design (CADD); ZINC00323509; ZINC03088016; ZINC03984371; ZINC04992698; ZINC08740166; ZINC12652500; ZINC12658529; ZINC12660672; ZINC12876445
Function: physiological function (peptide deformylase (PDF) is a metalloprotease catalyzing the removal of a formyl group from newly synthesized proteins)
Application: drug development (the enzyme is an important antibacterial drug target)
Names used: Escherichia coli

Vadivelu, A.; Gopal, V.; Uma Maheswara Reddy, C. Molecular docking studies of 1,3,4-thiadiazoles as novel peptide deformylase inhibitors as potential antibacterial agents (2015), Int. J. Pharm. Sci. Rev. Res., 31, 58-62 .
Organisms: Escherichia coli, Escherichia coli ATCC 11775
Inhibitors (-): (E)-1,5-dimethyl-2-phenyl-4-((5-styryl-1,3,4-thiadiazol-2-yl)amino-1,2-dihydro-3H-pyrazole-3-one) [Escherichia coli]; (E)-5-methyl-N-(5-styryl-1,3,4-thiadiazole-2-yl)isoxazol-3-amine [Escherichia coli]; (E)-5-styryl-N-(4H-1,2,4-triazol-4-yl)-1,3,4-thiadiazol-2-amine [Escherichia coli]; (E)-N-(furan-2-ylmethyl)-5-styryl-1,3,4-thiadiazol-2-amine [Escherichia coli]; (Z)-4-hydroxy-3-(5-((4-(phenyldiazenyl) phenyl) amino)-1,3,4-thiadiazol-2-yl)benzene sulfonic acid [Escherichia coli]; (Z)-5-(3,4-dimethoxyphenyl)-N-(4-(phenyl diazenyl) phenyl)-1,3,4-thiadiazol-2-amine [Escherichia coli]; (Z)-N-(4-methylpyridine-2-yl)-5-styryl-1,3,4-thiadiazol-2-amine [Escherichia coli]; 3-(5-((4H-1,2,4-triazol-4-yl)amino)-1,3,4-thiadiazol-2-yl)-4-hydroxy benzenesulfonic acid [Escherichia coli]; 3-(5-((furan-2-ylmethyl)amino)-1,3,4-thiadiazole-2-yl)-4-hydroxybenzenesulfonic acid [Escherichia coli]; 3-(5-[(1,5-dimethyl-3-oxo-2-phenyl-2,3-dihydro-1H-pyrazol-4-yl)amino]-4H-1,2,4-triazol-3-yl)-4-hydroxybenzenesulfonic acid [Escherichia coli]; 4-((5-(3,4-dimethoxyphenyl)-1,3,4-thiadiazol-2-yl)amino)-1,5-dimethyl-2-phenyl-1,2-dihydro-3H-pyrazol-3-one [Escherichia coli]; 4-hydroxy-3-(5-((5-methylisoxazol-3-yl)amino)-1,3,4-thiadiazol-2-yl)benzenesulfonic acid [Escherichia coli]; 4-hydroxy-3-(5-[(4-methylpyridin-2-yl)amino]-4H-1,2,4-triazol-3-yl)benzenesulfonic acid [Escherichia coli]; 5-(3,4-dimethoxyphenyl)-N-(4-methylpyridine-2-yl)-1,3,4-thiadiazol-2-amine [Escherichia coli]; 5-(3,4-dimethoxyphenyl)-N-(4H-1,2,4-triazol-4-yl)-1,3,4-thiadiazol-2-amine [Escherichia coli]; 5-(3,4-dimethoxyphenyl)-N-(furan-2-ylmethyl)-1,3,4-thiadiazol-2-amine [Escherichia coli]; molecular docking studies of 1,3,4-thiadiazoles as peptide deformylase inhibitors, molecular modeling of the enzyme binding mode, docking study using the structure of Escherichia coli enzyme (PDB ID 1G27) complexed with inhibitor Bb-3497, overview. The compounds are potential antibacterial agents. Enzyme binding involves residues Gly45, Gly89, Glu95, Cys90, Leu91, Leu46, Met 38, Ile44, and Ile128 [Escherichia coli]; N-(4-((Z)-phenyldiazenyl) phenyl)-5-((Z)-styryl)-1,3,4-thiadiazol-2-amine [Escherichia coli]; N-(5-(3,4-dimethoxy phenyl)-1,3,4-thiadiazol-2-yl)-5-methylisoxazol-3-amine [Escherichia coli]
IC50: 0.0165 mM for N-(4-((Z)-phenyldiazenyl) phenyl)-5-((Z)-styryl)-1,3,4-thiadiazol-2-amine (pH and temperature not specified in the publication) [Escherichia coli]; 0.0224 mM for (E)-5-styryl-N-(4H-1,2,4-triazol-4-yl)-1,3,4-thiadiazol-2-amine (pH and temperature not specified in the publication) [Escherichia coli]; 0.0259 mM for (E)-1,5-dimethyl-2-phenyl-4-((5-styryl-1,3,4-thiadiazol-2-yl)amino-1,2-dihydro-3H-pyrazole-3-one) (pH and temperature not specified in the publication) [Escherichia coli]; 0.0277 mM for (Z)-N-(4-methylpyridine-2-yl)-5-styryl-1,3,4-thiadiazol-2-amine (pH and temperature not specified in the publication) [Escherichia coli]; 0.0284 mM for (E)-5-methyl-N-(5-styryl-1,3,4-thiadiazole-2-yl)isoxazol-3-amine (pH and temperature not specified in the publication) [Escherichia coli]; 0.0652 mM for (E)-N-(furan-2-ylmethyl)-5-styryl-1,3,4-thiadiazol-2-amine (pH and temperature not specified in the publication) [Escherichia coli]; 0.0915 mM for N-(5-(3,4-dimethoxy phenyl)-1,3,4-thiadiazol-2-yl)-5-methylisoxazol-3-amine (pH and temperature not specified in the publication) [Escherichia coli]; 0.0972 mM for 5-(3,4-dimethoxyphenyl)-N-(4H-1,2,4-triazol-4-yl)-1,3,4-thiadiazol-2-amine (pH and temperature not specified in the publication) [Escherichia coli]; 0.0995 mM for 3-(5-((4H-1,2,4-triazol-4-yl)amino)-1,3,4-thiadiazol-2-yl)-4-hydroxy benzenesulfonic acid (pH and temperature not specified in the publication) [Escherichia coli]; 0.1035 mM for 4-hydroxy-3-(5-((5-methylisoxazol-3-yl)amino)-1,3,4-thiadiazol-2-yl)benzenesulfonic acid (pH and temperature not specified in the publication) [Escherichia coli]; 0.1279 mM for 4-hydroxy-3-(5-[(4-methylpyridin-2-yl)amino]-4H-1,2,4-triazol-3-yl)benzenesulfonic acid (pH and temperature not specified in the publication) [Escherichia coli]; 0.1725 mM for 5-(3,4-dimethoxyphenyl)-N-(4-methylpyridine-2-yl)-1,3,4-thiadiazol-2-amine (pH and temperature not specified in the publication) [Escherichia coli]; 0.2061 mM for (Z)-5-(3,4-dimethoxyphenyl)-N-(4-(phenyl diazenyl) phenyl)-1,3,4-thiadiazol-2-amine (pH and temperature not specified in the publication) [Escherichia coli]; 0.2743 mM for 5-(3,4-dimethoxyphenyl)-N-(furan-2-ylmethyl)-1,3,4-thiadiazol-2-amine (pH and temperature not specified in the publication) [Escherichia coli]; 0.2753 mM for 3-(5-[(1,5-dimethyl-3-oxo-2-phenyl-2,3-dihydro-1H-pyrazol-4-yl)amino]-4H-1,2,4-triazol-3-yl)-4-hydroxybenzenesulfonic acid (pH and temperature not specified in the publication) [Escherichia coli]; 0.3043 mM for 4-((5-(3,4-dimethoxyphenyl)-1,3,4-thiadiazol-2-yl)amino)-1,5-dimethyl-2-phenyl-1,2-dihydro-3H-pyrazol-3-one (pH and temperature not specified in the publication) [Escherichia coli]; 0.323 mM for (Z)-4-hydroxy-3-(5-((4-(phenyldiazenyl) phenyl) amino)-1,3,4-thiadiazol-2-yl)benzene sulfonic acid (pH and temperature not specified in the publication) [Escherichia coli]; 0.4819 mM for 3-(5-((furan-2-ylmethyl)amino)-1,3,4-thiadiazole-2-yl)-4-hydroxybenzenesulfonic acid (pH and temperature not specified in the publication) [Escherichia coli]
Names used: Escherichia coli []